The ketogenic properties of a variety of microorganisms have been known for many years and are of industrial importance. For example, 2-keto-L-gulonate is a key intermediate in the industrial biosynthesis of ascorbic acid (vitamin C) by the glucose pathway (Sonoyama et al., 1982, Grindley et al., 1998); and 5-keto-D-gluconate (5-KDG) can be converted to industrially important L-(+)-tartaric acid (Merfort et al., 2006). On the other hand, production of 2,5-DKG by P. citrea appears to be responsible for the dark color characteristic of the pink disease of pineapple (Pujol and Kado, 2000).

Oxidation of D-glucose to the ketogluconates [2-keto-D-gluconate (2-KDG), 5-keto-D-gluconate (5-KDG), and 2,5-diketo-D-gluconate (2,5-DKG)] is mediated by specialized membrane-bound dehydrogenases (consisting of 3 subunits) linked to the cytochrome chain (Pujol, Kado, 2000; Tsuya et al., 2006; Matsushita et al., 2003). An effort has been made in this SS to disambiguate these closely related enzymes via projecting substrate specificity from a few experimentally characterized ones to their orthologs in other organisms using phylogenetic trees. However, the results presented here should be taken very cautiously, since omissions and errors are unavoidable.

The subsequent metabolism of the ketogluconates (some of which can serve as the sole source of carbon and energy for various bacteria) proceeds via convertion to 6-phosphogluconate, which is further metabolized through the Entner-Doudoroff (EDP) and/or Pentose Phosphate pathways (PPP).

Two different metabolic routes from the ketogluconates to 6-PGA have been described. The first, nonphosphorylative pathway, observed for example in Erwinia herbicola, begins with reduction of the ketogluconate by NAD(P)H to gluconate by soluble NAD(P)H-dependent enzymes capable of reducing either 2-KDG, 5-KDG, or 2,5-DKG. This step is followed by phosphorylation to 6-PGA. The second route, present in genera Pseudomonas and Burkholderia (Var.code 4), begins with the phosphorylation of 2-KDG at the 6 position followed by reduction to 6-PGA (this pathway is not included in this Subsystem (SS), see SS: “2-Ketogluconate Utilization” for details.

The first, nonphosphorylative pathway, can proceed either through 2-keto-L-gulonate//L-idonate route, described for example in Erwinia (Truesdell et al., 1991) and E. coli (Bausch et al., 1998); or via broad specificity 2-ketoaldonate reductase, which is able to reduce 2,5-diketo-D-gluconate, 2-keto-D-gluconate and 2-keto-L-gulonate (Yum et al., 1998 , Yum et al., 1999).

Variant codes:

1 = Minimal functional SS variant: organism is capable of uptake (and in some cases of production) of D-gluconate (but not ketogluconates), possessing: (1) Glucose DH (PQQ-dependent), (2) one or more gluconate transporter(s), and (3) gluconokinase (GlcK) or Gluconate dehydratase (GLD), channeling external or internally produced D-gluconate to EDP or PPP pathways. Note, that this variant code is still assigned if either (1) OR (2) is missing (due to the fact that prediction of substrate specificities of these enzymes from genome sequence alone are notoriously unreliable). Hence, false-positive assignments of var.code 1 are more likely than omissions.
1.1 = PPP is utilized for D-gluconate utilization (PglDH is present) via GlcK
1.2 = EDP is utilized for D-gluconate utilization (KDPGA is present) via GlcK
1.3 = both, EDP and PPP are utilized for D-gluconate utilization
1.4 = GlcK is absent, but D-gluconate is utilized via Gluconate dehydratase (GLD) in place of phosphorylation
1.4* = GlcK is absent, but gluconate is likely utilized via Gluconate dehydratase (GLD) in place of phosphorylation, however, a gene for GLD has not been identified in this organisms yet, e.g. Rhodobacter sphaeroides (Szymona, Doudoroff, 1958) or E. coli (Zablotny et al., 1967). Such cases when GLD activity has been demonstrated in an organism (or inferred), but a gene is not known, are common apparently.

3 = in addition to D-gluconate, organism is capable of 2-KDG, and/or 5-KDG, and/or 2,5-DKG production due to predicted presence of specialized membrane-bound dehydrogenases (2KGK is absent). Numbers after the dot have the same meaning as above.

4 = organism is capable of 2-KDG, and/or 5-KDG, and/or 2,5-DKG production due to predicted presence of specialized membrane-bound dehydrogenases; and 2-KDG can be utilized via phosphorylative pathway (2KGK is present)

5 = L-idonate, 5-keto-D-gluconate uptake and catabolism can be asserted

6 = rich variety of several ketogluconate reductases are present, but not L-idonate reductase + 5-keto-D-gluconate pathway

8 = glucose oxidation via 2-KDG, and/or 5-KDG, and/or 2,5-DKG membrane-bound dehydrogenases can be asserted, but ketogluconates produced are apparently excreted since enzymes required for their downstream metabolism via EDP or PPP are missing??

9 = No known glucose DH [NAD(P)H, or PQQ, or 3-subunit FAD-dependent] or gluconate transporter of any kind can be asserted. However, GlcK or GLD are present. The source of D-gluconate (which is apparently being channeling by these enzymes to EDP or PPP pathways) is not clear at the moment. Unidentified D-gluconate transporter or a novel internal source of D-gluconate is present?? Over-annotation of GlcK?? Numbers after the dot have the same meaning as above

-1 = none of ketogluconate dehydrogenases or reductases can be asserted, and both, gluconokinase (GlcK) and gluconate dehydratase (GLD) are absent



References

Bausch C, Peekhaus N, Utz C, Blais T, Murray E, Lowary T, Conway T. Sequence analysis of the GntII (subsidiary) system for gluconate metabolism reveals a novel pathway for L-idonic acid catabolism in Escherichia coli. J Bacteriol. 1998 Jul;180(14):3704-10.
Grindley JF, Payton MA, van de Pol, and Hardy KG. 1988. Conversion of Glucose to 2-Keto-L-Gulonate, Intermediate in L-Ascorbate Synthesis, by a Recombinant Strain of Erwinia citreus. Applied Environ. Microbiol., 54(7):1770-1775
Matsushita K et al., 2003. 5-keto-D-gluconate production is catalyzed by a quinoprotein glycerol dehydrogenase, major polyol dehydrogenase, in gluconobacter species. Appl Environ Microbiol. 2003 Apr;69(4):1959-66.
Merfort M, Herrmann U, Bringer-Meyer S, Sahm H. 2006. High-yield 5-keto-D-gluconic acid formation is mediated by soluble and membrane-bound gluconate-5-dehydrogenases of Gluconobacter oxydans. Appl Microbiol Biotechnol, 73(2):443-51.
Porco A, Peekhaus N, Bausch C, Tong S, Isturiz T, Conway T. Molecular genetic characterization of the Escherichia coli gntT gene of GntI, the main system for gluconate metabolism. J Bacteriol. 1997 Mar;179(5):1584-90.
Pujol C.J. and Kado C.I. 2000. Genetic and Biochemical Characterization of the Pathway in Pantoea citrea Leading to Pink Disease of Pineapple. J.Bact., 182(8): 2230–2237.
Sonoyama T, Tani H, et al., and Mitsushima K. 1982. Production of 2-Keto-l-Gulonic Acid from D-Glucose by Two-Stage Fermentation. Appl Environ Microbiol, 43(5):1064-1069
Szymona, M. and Doudoroff, M. (1958) Carbohydrate metabolism in Rhodopseudomonas sphaeroides. J. Gen. Microbiol. 22, 167–183
Truesdell SJ, Sims JC, Boerman PA, Seymour JL, Lazarus RA. Pathways for metabolism of ketoaldonic acids in an Erwinia sp. J Bacteriol. 1991 Nov;173(21):6651-6.
Tsuya T, Ferri S, Fujikawa M, Yamaoka H, Sode K. 2006. Cloning and functional expression of glucose dehydrogenase complex of Burkholderia cepacia in Escherichia coli. J Biotechnol, 123(2):127-36.
Yum DY, Lee BY, Pan JG. Identification of the yqhE and yafB genes encoding two 2, 5-diketo-D-gluconate reductases in Escherichia coli. Appl Environ Microbiol. 1999 Aug;65(8):3341-6.

ScenarioInput CompoundsOutput CompoundsPaint on MapStatus in 240292.3



Pentose phosphate pathway (link to KEGG)Reactions not in Maps 
ReactionReactantsProductsIn ScenariosIn Organism

These are the curators' notes on the SEED subsystem D-gluconate and ketogluconates metabolism.